Pathway figure: rno-miRNA-mRNA network affecting VEGF signaling pathway based on the first global prediction.VEGF: Vascular endothelial growth factor
Paper: Electroacupuncture induces acute changes in cerebral cortical miRNA profile, improves cerebral blood flow and alleviates neurological deficits in a rat model of stroke. Hai-zhen Zheng, et al. Neural Regen Res. 2016 Dec;11(12):1940-1950. PMC5270432, F4
Text mining of the figure suggests these Homo sapiens genes: CHP2, PTK2, SHC2, CASP9, MAPKAPK3, PIK3R2, NFATC2, SPHK2, PRKCG, PLA2G10, NFAT5, MAPK11, RAC2, RAF1, PLA2G2A, PRKCB, MAPKAPK2, MAPK3, PLA2G2D, PPP3CB, SPHK1, PLA2G2C, PLA2G4B, NFATC4, MAPK1, NRAS, PLA2G5, NFATC3, PXN, MAPK14, PPP3R1, PRKCA
